Organism: Pelagibacter ubique (strain HTCC1062)

Sub-pathway: dUMP from dCTP (dUTP route)
Step 1 of 2: dCTP deaminase, gene dcd (SAR11_0472), UniProt Q4FNE5, EC 3.5.4.13
  dCTP + H2O + H(+) = dUTP + NH4(+) [RHEA:22680]
  Evidence for the pathway: by sequence model

Pathway: dUMP biosynthesis (pyrimidine metabolism) in Pelagibacter ubique (strain HTCC1062).
